MIR152: innate immunity interactions
Curated in InnateDB. Organism: Homo sapiens.

- EGR1 interacts with MIR152 (physical association; MIR152 dna). chromatin immunoprecipitation assay, lymphocyte, chronic myeloid leukemia cell line, PMID 20811575